Pathway figure: View into an erosion: mechanisms involved in osteoclastogenesis and arthritic bone erosion
Paper: The role of osteoprotegerin in arthritis. Georg Schett, et al. Arthritis Res Ther. 2003;5(5):239-245. PMC193736, Figure 3
Possible Homo sapiens genes, matched automatically to the figure's text: MAPK10, MAPK9, MMP9, IL1B, IL1A, MAPK8, MAPK1, IL6, CSF1, TNFSF11, TRAF4, TNFRSF10C, TNFRSF11A, NFKB1, MAPK3

Caption: View into an erosion: mechanisms involved in osteoclastogenesis and arthritic bone erosion. The resorption front of local bone erosion in rheumatoid arthritis (RA) is illustrated. A resorption lacuna is filled with an osteoclast and surrounded by synovial inflammatory tissue (pannus) with fibroblast-like synoviocytes and T cells. Both of these cell types influence osteoclast maturation and activation, whereas cells of the macrophage lineage, which are not separately depicted, constitute the pool of osteoclast precursor cells. Potential therapeutic targets, which also represent essential mechanisms of osteoclast development and function, are indicated by black squares. Target molecules are grouped according to their functional role in the osteoclast (from the top): molecules, which influence the stromal cells to express pro-osteoclastogenic molecules (such as tumor necrosis factor [TNF], IL-1, IL-6, IL-11, IL-17 or prostaglandin E2 [PGE2]); receptor-ligand interactions, which are essential for osteoclast development and function (receptor-activator of nuclear factor kappa B ligand [RANKL]/receptor-activator of nuclear factor kappa B [RANK], macrophage-colony-stimulating factor (M-CSF)/c-fms, RGD-containing matrix molecules/avβ3 integrin); signaling intermediates downstream of the receptor level (src, TRAF-6, PI3-K); phosphokinases in the cytoplasm (akt, JNK, p38, ERK); transcription factors (c-fos, c-jun, nuclear factor [NF]-κB); and effector molecules essential for osteoclast function (cathepsin K, matrix metalloproteinase [MMP]-9, vATPase). The bar between the osteoclast and the bone indicates one of the complex methods of the function of bisphosphonates (inhibition of attachment of osteoclasts on bone), whereas other methods such as inhibition of the mevalonate pathway are not depicted.
